Receptor: Slc2a4
Organism: Mus musculus
Protein name: Solute carrier family 2, facilitated glucose transporter member 4

Ligands in cell-cell communication lists:
D-Glucose: listed by MEBOCOST; metabolite transporter
Dehydroascorbic acid: listed by MEBOCOST; metabolite transporter
Glucosamine: listed by MEBOCOST; metabolite transporter